Pancreatic cancer cells
Organism: Homo sapiens
Source: UniProt tissue, tissue

Members (3):
1. CCKBR, NT5DC3, TLR4